Regulator: MAPT
Type: protein
Organism: Homo sapiens
Identifier: P10636
Protein name: Microtubule-associated protein tau

Targets:
- MAPT up-regulates Neurofibrillary tangle formation (phenotype) (indirect). PMID 11578751
- MAPT down-regulates Neurofibrillary tangle formation (phenotype) (indirect). PMID 11578751